EC 2.3.3.15: sulfoacetaldehyde acetyltransferase (BRENDA)
Reaction: acetyl phosphate + sulfite = 2-sulfoacetaldehyde + phosphate
Class: Transferases > Acyltransferases > Acyl groups converted into alkyl groups on transfer
Synonyms: EC 4.4.1.12, sulfoacetaldehyde acetyltransferase, Xsc
BRENDA pathways: sulfate reduction
KEGG pathways: Taurine and hypotaurine metabolism
MetaCyc pathways: sulfoacetaldehyde degradation I; sulfolactate degradation II

Ruff, J; Denger, K.; Cook, A.M. Sulphoacetaldehyde acetyltransferase yields acetyl phosphate: purification from Alcaligenes defragrans and gene clusters in taurine degradation (2003), Biochem. J., 369, 275-285.
Organisms: Castellaniella defragrans
Protein: xsc (Q84H44)
Reaction and mechanism: acetyl phosphate + sulfite = 2-sulfoacetaldehyde + phosphate (requires Mg2+, phosphate, thiamin diphosphate)
Natural substrates and products: 2-sulfoacetaldehyde + phosphate -> acetyl phosphate + sulfite; involved in taurine catabolism
Cofactors: thiamine diphosphate
Metals and ions: Mg2+ (required)
KM: 2.1 mM for 2-sulfoacetaldehyde; 6.4 mM for phosphate
Localisation: soluble
Subunits: tetramer (4 x 63000-65000, SDS-PAGE, MALDI-TOF MS)
Molecular weight: 252000 Da (gel filtration)
pH range: 6-8.2
Temperature optimum: 30 °C

Kondo, H.; Ishimoto, M. Enzymatic formation of sulfite and acetate from sulfoacetaldehyde, a degradation product of taurine (1972), J. Biochem., 72, 487-489.
Organisms: uncultured bacterium
Protein: taurine-decomposing strain
Natural substrates and products: 2-sulfoacetaldehyde + phosphate -> acetyl phosphate + sulfite; involved in taurine catabolism
Metals and ions: Mg2+ (required)
Localisation: soluble

Kondo, H.; Ishimoto, M. Requirement for thiamine pyrophosphate and magnesium for sulfoacetaldehyde sulfo-lyase activity (1974), J. Biochem., 76, 229-231.
Organisms: uncultured bacterium
Protein: taurine-decomposing strain
Natural substrates and products: involved in taurine catabolism
Cofactors: thiamine diphosphate
Activators (+): not stimulatory: NADH, NADPH, ADP, ATP, CoA, FAD, pyridoxal phosphate, pyridoxamine phosphate
Inhibitors (-): thiamine
pH range: 7.5 (assay at)
Temperature optimum: 30 °C (assay at)
Renaturation: thiamine diphosphate and MgSO4 restore enzyme activity of dialyzed preparations

Kondo, H.; Ishimoto, M. Purification and properties of sulfoactetate sulfo-lyase, a thiamine pyrophosphate-dependent enzyme forming sulfite and acetate (1975), J. Biochem., 78, 317-325.
Organisms: uncultured bacterium
Protein: taurine-decomposing strain
Natural substrates and products: involved in taurine catabolism
Substrates and products: 2-sulfoacetaldehyde + phosphate -> acetyl phosphate + sulfite
Inhibitors (-): EDTA (5 mM, 60% inhibition); p-chloromercuribenzoate (0.1 mM. 100% inhibition); sulfite (above 1 mM, product inhibition)
KM: 5 mM for 2-sulfoacetaldehyde
Molecular weight: 85000 Da (gel filtration)
pH range: 7.5
Purification: partial

Shimamoto, G.; Berk, R.S. Taurine catabolism. III. Evidence for the participation of the glyoxylate cycle (1980), Biochim. Biophys. Acta, 632, 399-407.
Organisms: Pseudomonas aeruginosa, Pseudomonas aeruginosa TAU-5
Natural substrates and products: 2-sulfoacetaldehyde + phosphate -> acetyl phosphate + sulfite [Pseudomonas aeruginosa, Pseudomonas aeruginosa TAU-5]; involved in taurine catabolism [Pseudomonas aeruginosa, Pseudomonas aeruginosa TAU-5]
Specific activity: 0.4 µmol/min/mg [Pseudomonas aeruginosa]

Shimamoto, G.; Berk, R.S. Taurine catabolism. II. Biochemical and genetic evidence for sulfoacetaldehyde sulfo-lyase involvement (1980), Biochim. Biophys. Acta, 632, 121-130.
Organisms: Pseudomonas aeruginosa, Pseudomonas aeruginosa TAU-5
Natural substrates and products: involved in taurine catabolism [Pseudomonas aeruginosa, Pseudomonas aeruginosa TAU-5]
Cofactors: thiamine diphosphate [Pseudomonas aeruginosa]
Purification: partial [Pseudomonas aeruginosa]

King, J.E.; Jaouhari, R.; Quinn, J.P. The role of sulfoacetaldehyde sulfo-lyase in the mineralization of isethionate by an environmental Acinetobacter isolate (1997), Microbiology, 143, 2339-2343.
Organisms: Acetinobacter sp., Acetinobacter sp. ICD
Substrates and products: 2-sulfoacetaldehyde + phosphate -> acetyl phosphate + sulfite [Acetinobacter sp., Acetinobacter sp. ICD]
Molecular weight: 220000 Da (gel zymography) [Acetinobacter sp.]

Gorzynska, A.K.; Denger, K.; Cook, A.M.; Smits, T.H. Inducible transcription of genes involved in taurine uptake and dissimilation by Silicibacter pomeroyi DSS-3T (2006), Arch. Microbiol., 185, 402-406.
Organisms: Ruegeria pomeroyi
Protein: xsc (Q5LMK2) (DSS-3)
Natural substrates and products: 2-sulfoacetaldehyde + phosphate -> acetyl phosphate + sulfite (involved in taurine catabolism)
Source tissue: culture condition:taurine-grown cell (effectively absent in acetate grown cells, also absent in cysteate-grown cells)
Names used: sulfoacetaldehyde acetyltransferase (key enzyme); Xsc

Denger, K.; Mayer, J.; Buhmann, M.; Weinitschke, S.; Smits, T.H.; Cook, A.M. Bifurcated degradative pathway of 3-sulfolactate in Roseovarius nubinhibens ISM via sulfoacetaldehyde acetyltransferase and (S)-cysteate sulfolyase (2009), J. Bacteriol., 191, 5648-5656.
Organisms: Roseovarius nubinhibens
Protein: xsc (A3SR25)
Natural substrates and products: 2-sulfoacetaldehyde + phosphate -> acetyl phosphate + sulfite
Specific activity: specific Xsc enzyme activity in extracts from cells grown with cysteate is 0.1 mkat/mg protein; specific Xsc enzyme activity in extracts from cells grown with sulfolactate is 0.9 mkat/mg protein; specific Xsc enzyme activity in extracts from cells grown with taurine is 1.5 mkat/mg protein
Function: physiological function (XsC is involved in sulfonate degradation)
Source tissue: cell culture (ISM strain)
Molecular weight: 63000 Da (SDS-PAGE)
Purification: by anion exchange chromatography
Names used: sulfoacetaldehyde acetyltransferase; Xsc

Mayer, J.; Cook, A.M. Homotaurine metabolized to 3-sulfopropanoate in Cupriavidus necator H16: enzymes and genes in a patchwork pathway (2009), J. Bacteriol., 191, 6052-6058.
Organisms: Cupriavidus necator
Protein: xsc (Q0K022)
Natural substrates and products: 2-sulfoacetaldehyde + phosphate -> acetyl phosphate + sulfite
Function: metabolism (homotaurine metabolism)
Source tissue: cell culture
Molecular weight: 63000 Da (by SDS-PAGE)
Names used: sulfoacetaldehyde acetyltransferase; Xsc

Mayer, J.; Huhn, T.; Habeck, M.; Denger, K.; Hollemeyer, K.; Cook, A.M. 2,3-Dihydroxypropane-1-sulfonate degraded by Cupriavidus pinatubonensis JMP134: purification of dihydroxypropanesulfonate 3-dehydrogenase (2010), Microbiology, 156, 1556-1564.
Organisms: Roseovarius nubinhibens
Substrates and products: 2-sulfoacetaldehyde + phosphate -> acetyl phosphate + sulfite
Specific activity: 0.08 µmol/min/mg (crude extract)
Names used: sulfoacetaldehyde acetyltransferase; Xsc

Mayer, J.; Denger, K.; Hollemeyer, K.; Schleheck, D.; Cook, A.M. (R)-Cysteate-nitrogen assimilation by Cupriavidus necator H16 with excretion of 3-sulfolactate: a patchwork pathway (2012), Arch. Microbiol., 194, 949-957.
Organisms: Cupriavidus necator, Cupriavidus necator H16 / ATCC 23440 / NCIB 10442 / S-10-1
Substrates and products: 2-sulfoacetaldehyde + phosphate -> acetyl phosphate + sulfite [Cupriavidus necator, Cupriavidus necator H16 / ATCC 23440 / NCIB 10442 / S-10-1]
Expression: up-regulated (the enzyme is expressed inducibly during growth with cysteate as a nitrogen source) [Cupriavidus necator]
Subunits: x * 66000, SDS-PAGE [Cupriavidus necator]
Molecular weight: 66000 Da (x * 66000, SDS-PAGE) [Cupriavidus necator]
Names used: Xsc [Cupriavidus necator]

Denger, K.; Lehmann, S.; Cook, A.M. Molecular genetics and biochemistry of N-acetyltaurine degradation by Cupriavidus necator H16 (2011), Microbiology, 157, 2983-2991.
Organisms: Cupriavidus necator, Cupriavidus necator H16 / ATCC 23440 / NCIB 10442 / S-10-1, Cupriavidus necator H16 (DSM 428)
Substrates and products: 2-sulfoacetaldehyde + phosphate -> acetyl phosphate + sulfite [Cupriavidus necator, Cupriavidus necator H16 (DSM 428), Cupriavidus necator H16 / ATCC 23440 / NCIB 10442 / S-10-1]
Names used: Xsc [Cupriavidus necator]

Tong, Y.; Wei, Y.; Hu, Y.; Ang, E.L.; Zhao, H.; Zhang, Y. A pathway for isethionate dissimilation in Bacillus krulwichiae (2019), Appl. Environ. Microbiol., 85, e00793-19 .
Organisms: Alkalihalobacillus krulwichiae
Protein: A0A1X9M8K4
Natural substrates and products: 2-sulfoacetaldehyde + phosphate -> acetyl phosphate + sulfite (the enzyme is involved in isethionate degradation pathway)
Substrates and products: 2-sulfoacetaldehyde + phosphate -> acetyl phosphate + sulfite
Function: metabolism (the enzyme is involved in isethionate degradation pathway)
Names used: Xsc

Chen, X.; Liu, L.; Gao, X.; Dai, X.; Han, Y.; Chen, Q.; Tang, K. Metabolism of chiral sulfonate compound 2,3-dihydroxypropane-1-sulfonate (DHPS) by Roseobacter bacteria in marine environment (2021), Environ. Int., 157, 106829.
Organisms: Roseobacter denitrificans, Roseobacter denitrificans ATCC 33942
Protein: xsc (Q16BJ9) [Roseobacter denitrificans, Roseobacter denitrificans ATCC 33942]
Natural substrates and products: 2-sulfoacetaldehyde + phosphate <=> acetyl phosphate + sulfite (the enzyme is involved in the metabolism of chiral sulfonate compound 2,3-dihydroxypropane-1-sulfonate. 2,3-Dihydroxypropane-1-sulfonate (DHPS) is one of the most abundant organic sulfur compounds in the biosphere. DHPS is derived from dietary intake and could be transformed into sulfide by intestinal microbiota and thus impacts human health) [Roseobacter denitrificans, Roseobacter denitrificans ATCC 33942]
Function: metabolism (the enzyme is involved in the metabolism of chiral sulfonate compound 2,3-dihydroxypropane-1-sulfonate. 2,3-Dihydroxypropane-1-sulfonate (DHPS) is one of the most abundant organic sulfur compounds in the biosphere. DHPS is derived from dietary intake and could be transformed into sulfide by intestinal microbiota and thus impacts human health) [Roseobacter denitrificans]
Names used: Xsc [Roseobacter denitrificans]